t-anethole biosynthesis (MetaCyc pathway; reactions matched in BKMS-react)

1. S-adenosyl-L-methionine + trans-anol = S-adenosyl-L-homocysteine + trans-anethole
   enzyme: (iso)eugenol O-methyltransferase (EC 2.1.1.146); trans-anol O-methyltransferase (EC 2.1.1.279)
   note: natural substrates
   ids: MetaCyc RXN-9312; BRENDA BR50625
2. 4-coumaryl acetate + NADPH + H+ = t-anol + acetate + NADP+
   enzyme:  (EC 1.1.1); isoeugenol synthase (EC 1.1.1.319)
   note: natural substrates
   ids: MetaCyc RXN-11264; BRENDA BS417858
Gene names in square brackets are Swiss-Prot proteins with that EC number.